HDA1 histone deacetylase complex
Organism: Saccharomyces cerevisiae S288C
Complex Portal accession: CPX-1884
Also called: Histone deacetylase complex 1
Assembly: Heterotetramer

Class II histone deacetylase, recruited to specific promoter loci through sequence-specific DNA-binding proteins, for example the TUP1 repressor (P16649), and subsequently precisely modifies adjacent nucleosomes at the lysine residues of histones H2B and H3 to repress transcription. Also deacetylates the N-terminal tails of the histones via a nonspecific DNA-binding mechanism.

Properties: Expected molecular wt. = 312.5 kDa,measured molecular wt. = 299.2 kDa. HDA1 binds to specific promoter sites, while HDA2-HDA3 binds to non-specific DNA sites and also act as anchors to position HDA1 in the proximity of the H2B and H3 histone tails.

Gene Ontology: histone deacetylase activity (GO:0004407); sequence-specific double-stranded DNA binding (GO:1990837); HDA1 complex (GO:0070823); negative regulation of transcription by RNA polymerase II (GO:0000122)

Components:
- HDA1 (Histone deacetylase HDA1, UniProt P53973), 2 copies
- HDA3 (HDA1 complex subunit 3, UniProt Q06623), 1 copy
- HDA2 (HDA1 complex subunit 2, UniProt Q06629), 1 copy

EC: 3.5.1.98
Rhea reactions: RHEA:58196
Evidence: physical interaction evidence used in manual assertion (ECO:0000353); intact:EBI-2924247
References: PMID 19573535, PMID 11287668